MNXR197205: reaction in the MetaNetX namespace

Reaction: a beta-D-GlcNAc-(1->4)-N-acetyl-1,6-anhydromuramoyl-pentapeptide (MNXM148264) + a lipid II (MNXM163519) = Peptidoglycan-dimer (MNXM148833)
Not balanced or not checked.

The same reaction in each source database:
- ModelSEED rxn44313: Peptidoglycan-dimer = NAcMur-Peptide-NAcGlc-Undecaprenols + GlcNAc-1-6-anhydro-MurNAc-pentapeptide
